EC 4.2.1.1: carbonic anhydrase (BRENDA) (part 25 of 30)
Reaction: H2CO3 = CO2 + H2O

Pinter, T.B.; Stillman, M.J. Kinetics of zinc and cadmium exchanges between metallothionein and carbonic anhydrase (2015), Biochemistry, 54, 6284-6293 .
Organisms: Bos taurus
Protein: CA2 (P00921)
Natural substrates and products: H2CO3 <=> CO2 + H2O
Metals and ions: Zn2+ (required, carbonic anhydrase is a metalloenzyme, that binds a single zinc atom in its active site using three histidine ligands. The enzyme binds zinc relatively strongly with an apparent stability constant (log(KF)) of approximately 11.4 at pH 7.0. Following de novo protein synthesis, apocarbonic anhydrase must acquire and insert the enzymatically necessary zinc atom into the active site. The enzyme accepts donation of a single zinc atom from zinc-saturated metallothioneins at rates and concentrations that supports in vivo zinc donation by metallothionein (MT), fully saturated Zn-MT is capable of donating zinc to the apoenzyme. Competitive zinc titration to a solution containing equal concentrations of apo-rhMT1A and apoCA, formation of the fully metalated Zn7MT and holo-ZnCA, kinetics, simulation and modelling, overview)
Source tissue: commercial preparation
Purification: the enzyme from a commercial preparation is further purified by gel filtration and ultrafiltration
Names used: carbonic anhydrase 2; carbonic anhydrase II

Iqbal, S.; Saleem, M.; Azim, M.K.; Taha, M.; Salar, U.; Khan, K.M.; Perveen, S.; Choudhary, M.I. Carbohydrazones as new class of carbonic anhydrase inhibitors synthesis, kinetics, and ligand docking studies (2017), Bioorg. Chem., 72, 89-101 .
Organisms: Bos taurus
Protein: CA2 (P00921)
Natural substrates and products: H2CO3 <=> CO2 + H2O
Substrates and products: enzyme activity assay with 4-nitrophenyl acetate as substrate using the enzyme's esterase activity
Metals and ions: Zn2+ (required, metalloenzyme)
Inhibitors (-): carbohydrazones as another class of carbonic anhydrase inhibitors, synthesis, kinetics, and ligand docking studies, overview. Single crystal X-ray diffraction, structural coordinates of bovine carbonic anhydrase (PDB ID 1V9E) is used for docking of carbohydrazone compounds, three-dimensional structure analysis. No inhibition by N'',N'''-bis[(E)-(4-chlorophenyl)methylidene]carbonic dihydrazide, N'',N'''-bis[(E)-(2-fluorophenyl)methylidene]carbonic dihydrazide, N'',N'''-bis[(E)-phenylmethylidene]carbonic dihydrazide, N'',N'''-bis[(E)-(2-hydroxyphenyl)methylidene]carbonic dihydrazide, N'',N'''-bis[(E)-(3-hydroxyphenyl)methylidene]carbonic dihydrazide, N'',N'''-bis[(E)-(4-hydroxyphenyl)methylidene]carbonic dihydrazide, N'',N'''-bis[(E)-(2,3-dihydroxyphenyl)methylidene]carbonic dihydrazide, N'',N'''-bis[(E)-(2,5-dihydroxyphenyl)methylidene]carbonic dihydrazide, N'',N'''-bis[(E)-(5-bromo-2-hydroxyphenyl)methylidene]carbonic dihydrazide, N'',N'''-bis[(E)-(2,4,6-trihydroxyphenyl)methylidene]carbonicdihydrazide, N'',N'''-bis[(E)-(2,3,4-trihydroxyphenyl)methylidene]carbonic dihydrazide, N'',N'''-bis[(E)-(2-methoxyphenyl)methylidene]carbonic dihydrazide, N'',N'''-bis[(E)-(3-methoxyphenyl)methylidene]carbonic dihydrazide, N'',N'''-bis[(E)-(4-methoxyphenyl)methylidene]carbonic dihydrazide, N'',N'''-bis[(E)-(2-hydroxy-5-methoxyphenyl)methylidene]carbonic dihydrazide, N'',N'''-bis[(E)-(2-hydroxy-3-methoxyphenyl)methylidene]carbonic dihydrazide, N'',N'''-bis[(E)-(3-ethoxy-2-hydroxyphenyl)methylidene]carbonic dihydrazide, and N'',N'''-bis[(E)-(3,4-dimethoxyphenyl)methylidene]carbonic dihydrazide; N'',N'''-Bis[(E)-(2,4-dichlorophenyl)methylidene]carbonic dihydrazide; N'',N'''-bis[(E)-(2,6-dichlorophenyl)methylidene]carbonic dihydrazide; N'',N'''-bis[(E)-(2-bromophenyl)methylidene]carbonic dihydrazide; N'',N'''-bis[(E)-(2-chloro-5-nitrophenyl)methylidene]carbonic dihydrazide; N'',N'''-bis[(E)-(2-chlorophenyl)methylidene]carbonic dihydrazide; N'',N'''-bis[(E)-(2-nitrophenyl)methylidene]carbonic dihydrazide; N'',N'''-bis[(E)-(4-bromophenyl)methylidene]carbonic dihydrazide; N'',N'''-bis[(E)-(4-fluorophenyl)methylidene]carbonic dihydrazide; N'',N'''-bis[(E)-(4-nitrophenyl)methylidene]carbonic dihydrazide; zonisamide
IC50: 0.00186 mM for zonisamide (pH 7.4, 25°C)
Source tissue: erythrocyte (purified bovine erythrocyte CA-II)
pH optimum: 7.4 (assay at)
Temperature optimum: 25 °C (assay at)
Application: drug development (discovery and development of carbonic anhydrase inhibitors is crucial for their clinical use as antiepileptic, diurectic, and antiglaucoma agents)
Names used: CA-II; carbonic anhydrase II

De Luca, V.; Vullo, D.; Del Prete, S.; Carginale, V.; Scozzafava, A.; Osman, S.M.; AlOthman, Z.; Supuran, C.T.; Capasso, C. Cloning, characterization and anion inhibition studies of a new gamma-carbonic anhydrase from the Antarctic bacterium Pseudoalteromonas haloplanktis (2015), Bioorg. Med. Chem., 23, 4405-4409 .
Organisms: Pseudoalteromonas haloplanktis ANT/505
Protein: F3BJI2
Natural substrates and products: CO2 + H2O <=> H2CO3; H2CO3 <=> CO2 + H2O; the enzyme has a medium-low catalytic activity for the physiologic reaction of CO2 hydration to bicarbonate and protons
Inhibitors (-): acetazolamide (sulfonamide CA inhibitor (CAI)); B4O72-; Br-; CN-; CNO-; CO32-; CS32-; Et2NCS2-; FSO3-; H2NSO2NH2; H2NSO3H; HCO3-; HS-; HSO3-; no inhibition by fluoride, iodide, chloride, azide, sulfate, P2O74-, V2O74-, ReO4-, chlorate, tetrafluoroborate, PF6-, and CF3SO3-; NH(SO3)22-; NO2-; NO3-; Ph-AsO3H2; Ph-B(OH)2; RuO4-; S2O82-; SCN-; SeCN-; SeO42-; SnO32-; TeO42-
Ki: 0.000403 mM for acetazolamide (pH 8.3, 20°C); 0.082 mM for H2NSO2NH2 (pH 8.3, 20°C, inhibition of CO2 hydration activity); 0.087 mM for Ph-AsO3H2 (pH 8.3, 20°C, inhibition of CO2 hydration activity); 0.088 mM for Ph-B(OH)2 (pH 8.3, 20°C, inhibition of CO2 hydration activity); 0.091 mM for H2NSO3H (pH 8.3, 20°C, inhibition of CO2 hydration activity); 0.96 mM for Et2NCS2- (pH 8.3, 20°C, inhibition of CO2 hydration activity); 1.7 mM for CNO- (pH 8.3, 20°C, inhibition of CO2 hydration activity); 2.5 mM for CO32- (pH 8.3, 20°C, inhibition of CO2 hydration activity); 5.6 mM for NO3- (pH 8.3, 20°C, inhibition of CO2 hydration activity); 5.9 mM for CN- (pH 8.3, 20°C, inhibition of CO2 hydration activity); 6.1 mM for SeO42- (pH 8.3, 20°C, inhibition of CO2 hydration activity); 6.2 mM for HCO3- (pH 8.3, 20°C, inhibition of CO2 hydration activity); 6.5 mM for NH(SO3)22- (pH 8.3, 20°C, inhibition of CO2 hydration activity); 6.7 mM for NO2- (pH 8.3, 20°C, inhibition of CO2 hydration activity); 6.7 mM for SnO32- (pH 8.3, 20°C, inhibition of CO2 hydration activity); 7.7 mM for FSO3- (pH 8.3, 20°C, inhibition of CO2 hydration activity); 7.8 mM for SeCN- (pH 8.3, 20°C, inhibition of CO2 hydration activity); 8 mM for B4O72- (pH 8.3, 20°C, inhibition of CO2 hydration activity); 8.4 mM for HS- (pH 8.3, 20°C, inhibition of CO2 hydration activity); 8.5 mM for TeO42- (pH 8.3, 20°C, inhibition of CO2 hydration activity); 8.7 mM for Br- (pH 8.3, 20°C, inhibition of CO2 hydration activity); 8.7 mM for RuO4- (pH 8.3, 20°C, inhibition of CO2 hydration activity); 9.1 mM for S2O82- (pH 8.3, 20°C, inhibition of CO2 hydration activity); 9.3 mM for SCN- (pH 8.3, 20°C, inhibition of CO2 hydration activity); 24.1 mM for HSO3- (pH 8.3, 20°C, inhibition of CO2 hydration activity); 34.6 mM for CS32- (pH 8.3, 20°C, inhibition of CO2 hydration activity)
kcat: 140000 s-1 for CO2 (pH 8.3, 20°C)
kcat/KM: 1900 mM-1 s-1 for CO2 (pH 8.3, 20°C)
pH optimum: 8.3 (assay at)
Temperature optimum: 20 °C (assay at)
Cloning: gene PhaCAgamma, sequence comparisons and phylogenetic tree, recombinant expression of His-tagged enzyme in Escherichia coli strain BL21(DE3)(ArcticExpress DE3 competent cells), subcloning in Escherichia coli strain DH5alpha
Purification: recombinant His-tagged enzyme from Escherichia coli strain BL21(DE3)/ArcticExpress DE3 cells by nickel affinity chromatography
Names used: gamma-carbonic anhydrase; PhaCAgamma

De Luca, V.; Vullo, D.; Del Prete, S.; Carginale, V.; Osman, S.M.; AlOthman, Z.; Supuran, C.T.; Capasso, C. Cloning, characterization and anion inhibition studies of a gamma-carbonic anhydrase from the Antarctic bacterium Colwellia psychrerythraea (2016), Bioorg. Med. Chem., 24, 835-840 .
Organisms: Colwellia psychrerythraea, Colwellia psychrerythraea 34H / ATCC BAA-681
Protein: CPS_3483 (Q47YG3) (i.e. Vibrio psychroerythus) [Colwellia psychrerythraea, Colwellia psychrerythraea 34H / ATCC BAA-681]
Natural substrates and products: CO2 + H2O <=> H2CO3 [Colwellia psychrerythraea, Colwellia psychrerythraea 34H / ATCC BAA-681]; H2CO3 <=> CO2 + H2O [Colwellia psychrerythraea, Colwellia psychrerythraea 34H / ATCC BAA-681]; the enzyme shows a significant catalytic activity for the physiologic reaction of CO2 hydration to bicarbonate and protons [Colwellia psychrerythraea, Colwellia psychrerythraea 34H / ATCC BAA-681]
Metals and ions: Zn2+ (required, metalloenzyme. The three amino acid residues Asn73, Gln75 and Asn202, which constitute the triad involved in the network of hydrogen bonds with the zinc-coordinated water molecule, are conserved in all the sequences of gamma-CA enzymes. The enzyme CpsCA trimer contains 3 active sites and each monomer contributes His residues located on the surface to coordinate the Zn(II) ion crucial for catalysis) [Colwellia psychrerythraea]
Inhibitors (-): acetazolamide (sulfonamide CA inhibitor (CAI)) [Colwellia psychrerythraea]; B4O72- [Colwellia psychrerythraea]; CF3SO3- [Colwellia psychrerythraea]; Cl- [Colwellia psychrerythraea]; CN- [Colwellia psychrerythraea]; CNO- [Colwellia psychrerythraea]; CO32- [Colwellia psychrerythraea]; CS32- [Colwellia psychrerythraea]; Et2NCS2- [Colwellia psychrerythraea]; FSO3- [Colwellia psychrerythraea]; H2NSO2NH2 [Colwellia psychrerythraea]; H2NSO3H [Colwellia psychrerythraea]; HCO3- [Colwellia psychrerythraea]; HS- [Colwellia psychrerythraea]; HSO3- [Colwellia psychrerythraea]; I- [Colwellia psychrerythraea]; perchlorate, tetrafluoroborate, azide, fluoride, and bromide are not inhibitory for the enzyme [Colwellia psychrerythraea]; NH(SO3)22- [Colwellia psychrerythraea]; NO2- [Colwellia psychrerythraea]; NO3- [Colwellia psychrerythraea]; P2O74- [Colwellia psychrerythraea]; PF6- [Colwellia psychrerythraea]; Ph-AsO3H2 [Colwellia psychrerythraea]; Ph-B(OH)2 [Colwellia psychrerythraea]; ReO4- [Colwellia psychrerythraea]; RuO4- [Colwellia psychrerythraea]; S2O82- [Colwellia psychrerythraea]; SCN- [Colwellia psychrerythraea]; SeCN- [Colwellia psychrerythraea]; SeO42- [Colwellia psychrerythraea]; SnO32- [Colwellia psychrerythraea]; SO42- [Colwellia psychrerythraea]; TeO42- [Colwellia psychrerythraea]; V2O74- [Colwellia psychrerythraea]
Ki: 0.000502 mM for acetazolamide (pH 8.3, 22°C) [Colwellia psychrerythraea]; 0.008 mM for H2NSO2NH2 (pH 8.3, 22°C, inhibition of CO2 hydration activity) [Colwellia psychrerythraea]; 0.026 mM for Ph-B(OH)2 (pH 8.3, 22°C, inhibition of CO2 hydration activity) [Colwellia psychrerythraea]; 0.037 mM for H2NSO3H (pH 8.3, 22°C, inhibition of CO2 hydration activity) [Colwellia psychrerythraea]; 0.038 mM for Ph-AsO3H2 (pH 8.3, 22°C, inhibition of CO2 hydration activity) [Colwellia psychrerythraea]; 0.58 mM for Et2NCS2- (pH 8.3, 22°C, inhibition of CO2 hydration activity) [Colwellia psychrerythraea]; 1.4 mM for CO32- (pH 8.3, 22°C, inhibition of CO2 hydration activity) [Colwellia psychrerythraea]; 1.7 mM for HCO3- (pH 8.3, 22°C, inhibition of CO2 hydration activity) [Colwellia psychrerythraea]; 1.8 mM for SnO32- (pH 8.3, 22°C, inhibition of CO2 hydration activity) [Colwellia psychrerythraea]; 2.5 mM for CNO- (pH 8.3, 22°C, inhibition of CO2 hydration activity) [Colwellia psychrerythraea]; 3.3 mM for SCN- (pH 8.3, 22°C, inhibition of CO2 hydration activity) [Colwellia psychrerythraea]; 3.8 mM for CS32- (pH 8.3, 22°C, inhibition of CO2 hydration activity) [Colwellia psychrerythraea]; 4.3 mM for FSO3- (pH 8.3, 22°C, inhibition of CO2 hydration activity) [Colwellia psychrerythraea]; 4.4 mM for CN- (pH 8.3, 22°C, inhibition of CO2 hydration activity) [Colwellia psychrerythraea]; 4.5 mM for S2O82- (pH 8.3, 22°C, inhibition of CO2 hydration activity) [Colwellia psychrerythraea]; 4.7 mM for B4O72- (pH 8.3, 22°C, inhibition of CO2 hydration activity) [Colwellia psychrerythraea]; 4.8 mM for HS- (pH 8.3, 22°C, inhibition of CO2 hydration activity) [Colwellia psychrerythraea]; 5.1 mM for TeO42- (pH 8.3, 22°C, inhibition of CO2 hydration activity) [Colwellia psychrerythraea]; 5.6 mM for PF6- (pH 8.3, 22°C, inhibition of CO2 hydration activity) [Colwellia psychrerythraea]; 5.8 mM for V2O74- (pH 8.3, 22°C, inhibition of CO2 hydration activity) [Colwellia psychrerythraea]; 6 mM for SeCN- (pH 8.3, 22°C, inhibition of CO2 hydration activity) [Colwellia psychrerythraea]; 7.3 mM for P2O74- (pH 8.3, 22°C, inhibition of CO2 hydration activity) [Colwellia psychrerythraea]; 7.7 mM for CF3SO3- (pH 8.3, 22°C, inhibition of CO2 hydration activity) [Colwellia psychrerythraea]; 7.8 mM for ReO4- (pH 8.3, 22°C, inhibition of CO2 hydration activity) [Colwellia psychrerythraea]; 7.9 mM for RuO4- (pH 8.3, 22°C, inhibition of CO2 hydration activity) [Colwellia psychrerythraea]; 7.9 mM for NH(SO3)22- (pH 8.3, 22°C, inhibition of CO2 hydration activity) [Colwellia psychrerythraea]; 8.3 mM for SeO42- (pH 8.3, 22°C, inhibition of CO2 hydration activity) [Colwellia psychrerythraea]; 8.7 mM for I- (pH 8.3, 22°C, inhibition of CO2 hydration activity) [Colwellia psychrerythraea]; 8.8 mM for NO2- (pH 8.3, 22°C, inhibition of CO2 hydration activity) [Colwellia psychrerythraea]; 9 mM for Cl- (pH 8.3, 22°C, inhibition of CO2 hydration activity) [Colwellia psychrerythraea]; 9.4 mM for SO42- (pH 8.3, 22°C, inhibition of CO2 hydration activity) [Colwellia psychrerythraea]; 21.7 mM for NO3- (pH 8.3, 22°C, inhibition of CO2 hydration activity) [Colwellia psychrerythraea]; 37.5 mM for HSO3- (pH 8.3, 22°C, inhibition of CO2 hydration activity) [Colwellia psychrerythraea]
KM: 4700 mM for CO2 (pH 8.3, 22°C) [Colwellia psychrerythraea]
kcat: 600000 s-1 for CO2 (pH 8.3, 22°C) [Colwellia psychrerythraea]
Subunits: homotrimer (3 * 20000, recombinant enzyme, SDS-PAGE) [Colwellia psychrerythraea]; cross-sectional profiles of the gamma-CA trimer reveal that each monomer resembles an equilateral triangle, which is stabilized by hydrogen bonds, salt bridges and hydrophobic interactions. The trimer contains 3 active sites and each monomer contributes His residues located on the surface to coordinate the Zn(II) ion crucial for catalysis [Colwellia psychrerythraea]
Molecular weight: 55000 Da (recombinant enzyme, native PAGE) [Colwellia psychrerythraea]
pH optimum: 8.3 (assay at) [Colwellia psychrerythraea]
Temperature optimum: 22 °C (assay at room temperature) [Colwellia psychrerythraea]
Cloning: gene CpsCAgamma, sequence comparisons and phylogenetic analysis, recombinant expression of His-tagged enzyme in Escherichia coli strain BL21(DE3) (Arctic Express DE3 competent cells), subcloning in Escherichia coli strain DH5alpha [Colwellia psychrerythraea]
Purification: recombinant His-tagged enzyme from Escherichia coli strain BL21(DE3)/ArcticExpress DE3 cells by nickel affinity chromatography [Colwellia psychrerythraea]
Names used: CpsCA [Colwellia psychrerythraea]; CpsCAgamma [Colwellia psychrerythraea]; gamma-CA [Colwellia psychrerythraea]; gamma-carbonic anhydrase [Colwellia psychrerythraea]

De Simone, G.; Monti, S.M.; Alterio, V.; Buonanno, M.; De Luca, V.; Rossi, M.; Carginale, V.; Supuran, C.T.; Capasso, C.; Di Fiore, A. Crystal structure of the most catalytically effective carbonic anhydrase enzyme known, SazCA from the thermophilic bacterium Sulfurihydrogenibium azorense (2015), Bioorg. Med. Chem. Lett., 25, 2002-2006 .
Organisms: Sulfurihydrogenibium azorense, Sulfurihydrogenibium azorense Az-Fu1 / DSM 15241 / OCM 825
Protein: SULAZ_0541 (C1DTU5) [Sulfurihydrogenibium azorense, Sulfurihydrogenibium azorense Az-Fu1 / DSM 15241 / OCM 825]
Natural substrates and products: CO2 + H2O <=> H2CO3 [Sulfurihydrogenibium azorense, Sulfurihydrogenibium azorense Az-Fu1 / DSM 15241 / OCM 825]; H2CO3 <=> CO2 + H2O [Sulfurihydrogenibium azorense, Sulfurihydrogenibium azorense Az-Fu1 / DSM 15241 / OCM 825]; enzyme SazCA is highly active in the CO2 hydration reaction [Sulfurihydrogenibium azorense, Sulfurihydrogenibium azorense Az-Fu1 / DSM 15241 / OCM 825]
Metals and ions: Zn2+ (required, metalloenzyme, on the bottom of a central cavity, the catalytic zinc ion is tetrahedrally coordinated by the three histidine residues (His89, His91 and His108)) [Sulfurihydrogenibium azorense]
Inhibitors (-): acetazolamide (AZM, strong inhibitor) [Sulfurihydrogenibium azorense]
kcat: 4400000 s-1 for CO2 (pH 7.5, 20°C, recombinant His-tagged enzyme) [Sulfurihydrogenibium azorense]
kcat/KM: 350000 mM-1 s-1 for CO2 (pH 7.5, 20°C, recombinant His-tagged enzyme) [Sulfurihydrogenibium azorense]
Function: identification of the structural features responsible for the high catalytic activity of the enzyme from Sulfurihydrogenibium azorense, structure comparison with the enzyme from Sulfurihydrogenibium yellowstonensis. The active site of each monomer within the dimer is completely accessible to the solvent and, as observed for other alpha-CAs, is located in a cavity which extends from the surface to the center of the protein. On the bottom of this cavity, the catalytic zinc ion is tetrahedrally coordinated by the three histidine residues (His89, His91 and His108). Enzyme SazCA active site structure and environment, important for catalytic activity, overview [Sulfurihydrogenibium azorense]
Subunits: homodimer (SazCA enzyme three-dimensional structure determination and analysis, structure comparison with the enzyme from Sulfurihydrogenibium yellowstonensis, PDB ID 4G7A. The SazCA monomer adopts the canonical fold of the alpha-CA family members consisting of a central ten-stranded beta-sheet surrounded by alpha- and 310-helices as well as small additional beta-sheets. The active site of each monomer within the dimer is completely accessible to the solvent and, as observed for other alpha-CAs, is located in a cavity which extends from the surface to the center of the protein) [Sulfurihydrogenibium azorense]
pH optimum: 7.5 (assay at) [Sulfurihydrogenibium azorense]
Temperature optimum: 20 °C (assay at) [Sulfurihydrogenibium azorense]
Crystal structure: purified recombinant His-tagged enzyme incomplex with inhibitor acetazolamide, hanging drop vapor diffusion method, mixing of 0.001 ml of 8 mg/ml protein in 20 mM Tris, pH 8.3, and a 10-molar excess of the inhibitor with 0.001 m of reservoir solution containing 30% w/v PEG monomethyl ether 550, 0.05 M MgCl2, and 0.1 M HEPES, pH 7.5, and equilibration against 0.5 ml of reservoir solution, 1 week, room temperature, X-ray diffraction structure determination and analysis at 1.95 A resolution, molecular replacement using the structure of enzyme SspCA from Sulfurihydrogenibium yellowstonensis (PDB ID 4G7A) as a search model [Sulfurihydrogenibium azorense]
Cloning: recombinant expression of His-tagged enzyme in Escherichia coli strain BL21(DE3) [Sulfurihydrogenibium azorense]
Purification: recombinant His-tagged enzyme from Escherichia coli strain BL21(DE3) by nickel affinity chromatography, dialysis, and gel filtration, followed by pAMBS affinity chromatography [Sulfurihydrogenibium azorense]
Names used: alpha-CA [Sulfurihydrogenibium azorense]; alpha-carbonic anhydrase [Sulfurihydrogenibium azorense]; SazCA [Sulfurihydrogenibium azorense]; SULAZ_0541 [Sulfurihydrogenibium azorense]

De Luca, V.; Del Prete, S.; Carginale, V.; Vullo, D.; Supuran, C.T.; Capasso, C. Cloning, characterization and anion inhibition studies of a gamma-carbonic anhydrase from the Antarctic cyanobacterium Nostoc commune (2015), Bioorg. Med. Chem. Lett., 25, 4970-4975 .
Organisms: Nostoc commune
Natural substrates and products: CO2 + H2O <=> H2CO3; the enzyme has significant catalytic activity for the physiologic reaction, CO2 hydration to bicarbonate and protons
Substrates and products: H2CO3 <=> CO2 + H2O; the enzyme is highly active in the CO2 hydration reaction
Metals and ions: Zn2+ (metal ion ligands are His81, Hist117 and His122)
Inhibitors (-): acetazolamide; B4O72-; Br-; CF3SO3-; Cl-; CN-; CNO-; CO32-; CS32-; diethyldithiocarbamate; Et2NCS2-; FSO3-; H2NSO2NH2; H2NSO3H; HCO3-; HS-; HSO3-; I-; fluoride, sulfate, perchlorate and tetrafluoroborate do not inhibit appreciably NcoCA, whereas the other halides, pseudohalides, bicarbonate, nitrate, nitrite and many complex inorganic anions cause inhibition in the millimolar range; N3-; NH(SO3)22-; NO2-; NO3-; P2O74-; PF6-; Ph-AsO3H2; Ph-B(OH)2; ReO4-; RuO4-; S2O82-; SCN-; SeCN-; SeO42-; SnO32-; TeO42-; V2O74-
Ki: 0.07 mM for Ph-B(OH)2 (pH 7.5, 20°C, inhibition of CO2 hydration activity); 0.0758 mM for acetazolamide (pH 7.5, 20°C); 0.081 mM for H2NSO2NH2 (pH 7.5, 20°C, inhibition of CO2 hydration activity); 0.084 mM for Ph-AsO3H2 (pH 7.5, 20°C, inhibition of CO2 hydration activity); 0.09 mM for H2NSO3H (pH 7.5, 20°C, inhibition of CO2 hydration activity); 0.8 mM for diethyldithiocarbamate (pH 7.5, 20°C); 0.8 mM for Et2NCS2- (pH 7.5, 20°C, inhibition of CO2 hydration activity); 2.4 mM for CO32- (pH 7.5, 20°C, inhibition of CO2 hydration activity); 4.5 mM for HCO3- (pH 7.5, 20°C, inhibition of CO2 hydration activity); 5.4 mM for SnO32- (pH 7.5, 20°C, inhibition of CO2 hydration activity); 6 mM for CNO- (pH 7.5, 20°C, inhibition of CO2 hydration activity); 6.4 mM for B4O72- (pH 7.5, 20°C, inhibition of CO2 hydration activity); 6.7 mM for CN- (pH 7.5, 20°C, inhibition of CO2 hydration activity); 6.9 mM for NH(SO3)22- (pH 7.5, 20°C, inhibition of CO2 hydration activity); 7.3 mM for CF3SO3- (pH 7.5, 20°C, inhibition of CO2 hydration activity); 7.4 mM for PF6- (pH 7.5, 20°C, inhibition of CO2 hydration activity); 7.6 mM for V2O74- (pH 7.5, 20°C, inhibition of CO2 hydration activity); 7.6 mM for RuO4- (pH 7.5, 20°C, inhibition of CO2 hydration activity); 7.7 mM for TeO42- (pH 7.5, 20°C, inhibition of CO2 hydration activity); 8 mM for SeCN- (pH 7.5, 20°C, inhibition of CO2 hydration activity); 8.1 mM for SCN- (pH 7.5, 20°C, inhibition of CO2 hydration activity); 8.5 mM for SeO42- (pH 7.5, 20°C, inhibition of CO2 hydration activity); 8.7 mM for Cl- (pH 7.5, 20°C, inhibition of CO2 hydration activity); 8.8 mM for NO2- (pH 7.5, 20°C, inhibition of CO2 hydration activity); 8.8 mM for ReO4- (pH 7.5, 20°C, inhibition of CO2 hydration activity); 8.9 mM for I- (pH 7.5, 20°C, inhibition of CO2 hydration activity); 8.9 mM for CS32- (pH 7.5, 20°C, inhibition of CO2 hydration activity); 9.1 mM for P2O74- (pH 7.5, 20°C, inhibition of CO2 hydration activity); 9.3 mM for Br- (pH 7.5, 20°C, inhibition of CO2 hydration activity); 9.5 mM for FSO3- (pH 7.5, 20°C, inhibition of CO2 hydration activity); 9.5 mM for S2O82- (pH 7.5, 20°C, inhibition of CO2 hydration activity); 14.9 mM for HSO3- (pH 7.5, 20°C, inhibition of CO2 hydration activity); 20.4 mM for HS- (pH 7.5, 20°C, inhibition of CO2 hydration activity); 27.6 mM for NO3- (pH 7.5, 20°C, inhibition of CO2 hydration activity); 30.5 mM for N3- (pH 7.5, 20°C, inhibition of CO2 hydration activity)
kcat: 950000 s-1 for CO2 (pH 7.5, 20°C)
kcat/KM: 83000 mM-1 s-1 for CO2 (pH 7.5, 20°C)
Function: evolution (phylogenetic tree of gamma-CAs); physiological function (gamma-CAs are present in carboxysomes, being involved in photosynthesis)
Localisation: carboxysome
Cloning: DNA and amino acid sequence comparisons, phylogenetic tree of gamma-CAs
Names used: gamma-CA; gamma-carbonic anhydrase; NcoCA

Del Prete, S.; Vullo, D.; De Luca, V.; Carginale, V.; Osman, S.M.; AlOthman, Z.; Supuran, C.T.; Capasso, C. Cloning, expression, purification and sulfonamide inhibition profile of the complete domain of the eta-carbonic anhydrase from Plasmodium falciparum (2016), Bioorg. Med. Chem. Lett., 26, 4184-4190 .
Organisms: Plasmodium falciparum
Protein: PF3D7_1140000 (Q8IHW5)
Natural substrates and products: H2CO3 <=> CO2 + H2O
Substrates and products: CO2 + H2O <=> H2CO3
Metals and ions: homology modeling analysis shows that the metal ion coordination pattern of the eta-CA involves two His and one Gln residues in addition to the water molecule/hydroxide ion acting as nucleophile in the catalytic cycle; Zn2+ (required, metalloenzyme. The zinc ion is coordinated by residues His299, His301 and Gln320)
Inhibitors (-): (4R)-4-(ethylamino)-2-(3-methoxypropyl)-1,1-dioxo-1,2,3,4-tetrahydro-1lambda~6~-thieno[3,2-e][1,2]thiazine-6-sulfonamide; (4S,6S)-4-(ethylamino)-6-methyl-7,7-dioxo-4,5,6,7-tetrahydro-7lambda~6~-thieno[2,3-b]thiopyran-2-sulfonamide; 1-(1,2-benzoxazol-3-yl)methanesulfonamide; 2-(hydroxymethyl)-4-nitro-N-[2-(4-sulfamoylphenyl)ethyl]benzene-1-sulfonamide; 2-methoxy-N-[(1-methylpyrrolidin-2-yl)methyl]-5-sulfamoylbenzamide; 3,5-dichloro-2-hydroxybenzene-1-sulfonamide; 3-aminobenzene-1-sulfonamide; 4,5-dichlorobenzene-1,3-disulfonamide; 4-(1,1-dioxo-1lambda6,2-thiazinan-2-yl)benzene-1-sulfonamide; 4-(2-aminoethyl)benzene-1-sulfonamide; 4-(2-hydroxyethyl)benzene-1-sulfonamide; 4-(5-methyl-3-phenyl-1,2-oxazol-4-yl)benzene-1-sulfonamide; 4-(aminomethyl)benzene-1-sulfonamide; 4-(hydroxymethyl)benzene-1-sulfonamide; 4-amino-3-bromobenzene-1-sulfonamide; 4-amino-3-chlorobenzene-1-sulfonamide; 4-amino-3-fluorobenzene-1-sulfonamide; 4-amino-6-(trifluoromethyl)benzene-1,3-disulfonamide; 4-amino-6-chlorobenzene-1,3-disulfonamide; 4-amino-N-(4-sulfamoylcyclopenta-1,3-dien-1-yl)benzene-1-sulfonamide; 4-amino-N-(4-sulfamoylphenyl)benzene-1-sulfonamide; 4-amino-N-[(4-sulfamoylphenyl)methyl]benzene-1-sulfonamide; 4-amino-N-[2-(4-sulfamoylphenyl)ethyl]benzene-1-sulfonamide; 4-aminobenzene-1-sulfonamide; 4-hydroxybenzene-1-sulfonamide; 4-methylbenzene-1-sulfonamide; 4-sulfamoylbenzoic acid; 4-[(2-aminopyrimidin-4-yl)amino]benzene-1-sulfonamide; 5-amino-1,3,4-thiadiazole-2-sulfonamide; 5-imino-4-methyl-4,5-dihydro-1,3,4-thiadiazole-2-sulfonamide; 5-[(benzenesulfonyl)amino]-1,3,4-thiadiazole-2-sulfonamide; 6-chloro-1,1-dioxo-1,2,3,4-tetrahydro-1lambda6,2,4-benzothiadiazine-7-sulfonamide; 6-chloro-1,1-dioxo-1,2,3,4-tetrahydro-1lambda~6~,2,4-benzothiadiazine-7-sulfonamide; 6-ethoxy-1,3-benzothiazole-2-sulfonamide; acetazolamide (5-acetamido-1,3,4-thiadiazole-2-sulfonamide, AAZ); benzene-1,3-disulfonamide; celecoxib; methazolamide; sulfonamides CA inhibitors generally show much weaker inhibitory activity against PfCAdom compared to truncated PfCA; N~1~-(3-chloro-1H-indol-7-yl)benzene-1,4-disulfonamide; [(3aS,5aR,8aR,8bS)-2,2,7,7-tetramethyltetrahydro-2H,3aH,7H-bis[1,3]dioxolo[4,5-b:4',5'-d]pyran-3a-yl]methyl sulfamate
Ki: 0.000131 mM for 6-ethoxy-1,3-benzothiazole-2-sulfonamide (pH 7.5, 22°C, inhibition of CO2 hydration activity of PfCA26); 0.000132 mM for 4-(1,1-dioxo-1lambda6,2-thiazinan-2-yl)benzene-1-sulfonamide (pH 7.5, 22°C, inhibition of CO2 hydration activity of PfCA37); 0.000153 mM for 6-chloro-1,1-dioxo-1,2,3,4-tetrahydro-1lambda~6~,2,4-benzothiadiazine-7-sulfonamide (pH 7.5, 22°C, inhibition of CO2 hydration activity of PfCA38); 0.00017 mM for acetazolamide (pH 7.5, 22°C, truncated form PfCA1, CO2 hydration reaction); 0.000198 mM for methazolamide (pH 7.5, 22°C, inhibition of CO2 hydration activity of PfCA25); 0.000217 mM for celecoxib (pH 7.5, 22°C, inhibition of CO2 hydration activity of PfCA36); 0.000226 mM for 4-(5-methyl-3-phenyl-1,2-oxazol-4-yl)benzene-1-sulfonamide (pH 7.5, 22°C, inhibition of CO2 hydration activity of PfCA35); 0.000246 mM for 1-(1,2-benzoxazol-3-yl)methanesulfonamide (pH 7.5, 22°C, inhibition of CO2 hydration activity of PfCA32); 0.00026 mM for (4R)-4-(ethylamino)-2-(3-methoxypropyl)-1,1-dioxo-1,2,3,4-tetrahydro-1lambda~6~-thieno[3,2-e][1,2]thiazine-6-sulfonamide (pH 7.5, 22°C, inhibition of CO2 hydration activity of PfCA29); 0.000295 mM for [(3aS,5aR,8aR,8bS)-2,2,7,7-tetramethyltetrahydro-2H,3aH,7H-bis[1,3]dioxolo[4,5-b:4',5'-d]pyran-3a-yl]methyl sulfamate (pH 7.5, 22°C, inhibition of CO2 hydration activity of PfCA31); 0.000308 mM for N~1~-(3-chloro-1H-indol-7-yl)benzene-1,4-disulfonamide (pH 7.5, 22°C, inhibition of CO2 hydration activity of PfCA34); 0.000366 mM for acetazolamide (pH 7.5, 22°C, long enzyme form PfCAdom, CO2 hydration reaction); 0.000542 mM for 4,5-dichlorobenzene-1,3-disulfonamide (pH 7.5, 22°C, inhibition of CO2 hydration activity of PfCA27); 0.000581 mM for 3-aminobenzene-1-sulfonamide (pH 7.5, 22°C, inhibition of CO2 hydration activity of PfCA1); 0.000618 mM for 5-amino-1,3,4-thiadiazole-2-sulfonamide (pH 7.5, 22°C, inhibition of CO2 hydration activity of PfCA13); 0.00063 mM for 3-aminobenzene-1-sulfonamide (pH 7.5, 22°C, inhibition of CO2 hydration activity of PfCAdom); 0.000655 mM for methazolamide (pH 7.5, 22°C, inhibition of CO2 hydration activity of PfCAdom); 0.000675 mM for 5-amino-1,3,4-thiadiazole-2-sulfonamide (pH 7.5, 22°C, inhibition of CO2 hydration activity of PfCAdom); 0.000704 mM for 4-(hydroxymethyl)benzene-1-sulfonamide (pH 7.5, 22°C, inhibition of CO2 hydration activity of PfCA16); 0.000723 mM for N~1~-(3-chloro-1H-indol-7-yl)benzene-1,4-disulfonamide (pH 7.5, 22°C, inhibition of CO2 hydration activity of PfCAdom); 0.000726 mM for 4-(2-hydroxyethyl)benzene-1-sulfonamide (pH 7.5, 22°C, inhibition of CO2 hydration activity of PfCA17); 0.000744 mM for 5-imino-4-methyl-4,5-dihydro-1,3,4-thiadiazole-2-sulfonamide (pH 7.5, 22°C, inhibition of CO2 hydration activity of PfCA14); 0.00075 mM for 6-ethoxy-1,3-benzothiazole-2-sulfonamide (pH 7.5, 22°C, inhibition of CO2 hydration activity of PfCAdom); 0.000758 mM for 4-(2-aminoethyl)benzene-1-sulfonamide (pH 7.5, 22°C, inhibition of CO2 hydration activity of PfCA6); 0.000808 mM for 4-aminobenzene-1-sulfonamide (pH 7.5, 22°C, inhibition of CO2 hydration activity of PfCAdom); 0.00089 mM for 4,5-dichlorobenzene-1,3-disulfonamide (pH 7.5, 22°C, inhibition of CO2 hydration activity of PfCAdom); 0.000893 mM for 2-(hydroxymethyl)-4-nitro-N-[2-(4-sulfamoylphenyl)ethyl]benzene-1-sulfonamide (pH 7.5, 22°C, inhibition of CO2 hydration activity of PfCAdom); 0.000904 mM for 4-(2-hydroxyethyl)benzene-1-sulfonamide (pH 7.5, 22°C, inhibition of CO2 hydration activity of PfCAdom); 0.000904 mM for 4-(aminomethyl)benzene-1-sulfonamide (pH 7.5, 22°C, inhibition of CO2 hydration activity of PfCAdom); 0.000912 mM for 5-imino-4-methyl-4,5-dihydro-1,3,4-thiadiazole-2-sulfonamide (pH 7.5, 22°C, inhibition of CO2 hydration activity of PfCAdom); 0.000957 mM for 3,5-dichloro-2-hydroxybenzene-1-sulfonamide (pH 7.5, 22°C, inhibition of CO2 hydration activity of PfCAdom); 0.000963 mM for (4S,6S)-4-(ethylamino)-6-methyl-7,7-dioxo-4,5,6,7-tetrahydro-7lambda~6~-thieno[2,3-b]thiopyran-2-sulfonamide (pH 7.5, 22°C, inhibition of CO2 hydration activity of PfCA28)
Ki: 0.00117 mM for 2-methoxy-N-[(1-methylpyrrolidin-2-yl)methyl]-5-sulfamoylbenzamide (pH 7.5, 22°C, inhibition of CO2 hydration activity of PfCA33); 0.00133 mM for 5-[(benzenesulfonyl)amino]-1,3,4-thiadiazole-2-sulfonamide (pH 7.5, 22°C, inhibition of CO2 hydration activity of PfCA30); 0.0025 mM for 4-amino-6-(trifluoromethyl)benzene-1,3-disulfonamide (pH 7.5, 22°C, inhibition of CO2 hydration activity of PfCAdom); 0.00289 mM for 4-hydroxybenzene-1-sulfonamide (pH 7.5, 22°C, inhibition of CO2 hydration activity of PfCAdom); 0.00312 mM for 4-methylbenzene-1-sulfonamide (pH 7.5, 22°C, inhibition of CO2 hydration activity of PfCAdom); 0.00365 mM for 4-(aminomethyl)benzene-1-sulfonamide (pH 7.5, 22°C, inhibition of CO2 hydration activity of PfCA5); 0.00414 mM for 4-amino-6-chlorobenzene-1,3-disulfonamide (pH 7.5, 22°C, inhibition of CO2 hydration activity of PfCA12); 0.00449 mM for 4-hydroxybenzene-1-sulfonamide (pH 7.5, 22°C, inhibition of CO2 hydration activity of PfCA15); 0.00502 mM for 4-amino-3-bromobenzene-1-sulfonamide (pH 7.5, 22°C, inhibition of CO2 hydration activity of PfCAdom); 0.00514 mM for benzene-1,3-disulfonamide (pH 7.5, 22°C, inhibition of CO2 hydration activity of PfCAdom); 0.00525 mM for 4-[(2-aminopyrimidin-4-yl)amino]benzene-1-sulfonamide (pH 7.5, 22°C, inhibition of CO2 hydration activity of PfCA19); 0.0054 mM for 4-amino-6-chlorobenzene-1,3-disulfonamide (pH 7.5, 22°C, inhibition of CO2 hydration activity of PfCAdom); 0.00544 mM for 4-amino-3-bromobenzene-1-sulfonamide (pH 7.5, 22°C, inhibition of CO2 hydration activity of PfCA9); 0.005545 mM for 4-amino-3-fluorobenzene-1-sulfonamide (pH 7.5, 22°C, inhibition of CO2 hydration activity of PfCA7); 0.00558 mM for 4-methylbenzene-1-sulfonamide (pH 7.5, 22°C, inhibition of CO2 hydration activity of PfCA4); 0.0058 mM for 4-aminobenzene-1-sulfonamide (pH 7.5, 22°C, inhibition of CO2 hydration activity of PfCA2); 0.005885 mM for benzene-1,3-disulfonamide (pH 7.5, 22°C, inhibition of CO2 hydration activity of PfCA3); 0.006175 mM for 4-amino-3-chlorobenzene-1-sulfonamide (pH 7.5, 22°C, inhibition of CO2 hydration activity of PfCA8); 0.006225 mM for 4-[(2-aminopyrimidin-4-yl)amino]benzene-1-sulfonamide (pH 7.5, 22°C, inhibition of CO2 hydration activity of PfCAdom); 0.0063 mM for 4-(hydroxymethyl)benzene-1-sulfonamide (pH 7.5, 22°C, inhibition of CO2 hydration activity of PfCAdom); 0.00631 mM for 3,5-dichloro-2-hydroxybenzene-1-sulfonamide (pH 7.5, 22°C, inhibition of CO2 hydration activity of PfCA10); 0.0064 mM for 4-(2-aminoethyl)benzene-1-sulfonamide (pH 7.5, 22°C, inhibition of CO2 hydration activity of PfCAdom); 0.006705 mM for 4-amino-N-(4-sulfamoylcyclopenta-1,3-dien-1-yl)benzene-1-sulfonamide (pH 7.5, 22°C, inhibition of CO2 hydration activity of PfCA20); 0.00678 mM for 4-sulfamoylbenzoic acid (pH 7.5, 22°C, inhibition of CO2 hydration activity of PfCA18); 0.0077 mM for 4-sulfamoylbenzoic acid (pH 7.5, 22°C, inhibition of CO2 hydration activity of PfCAdom); 0.007835 mM for (4R)-4-(ethylamino)-2-(3-methoxypropyl)-1,1-dioxo-1,2,3,4-tetrahydro-1lambda~6~-thieno[3,2-e][1,2]thiazine-6-sulfonamide (pH 7.5, 22°C, inhibition of CO2 hydration activity of PfCAdom); 0.00789 mM for 1-(1,2-benzoxazol-3-yl)methanesulfonamide (pH 7.5, 22°C, inhibition of CO2 hydration activity of PfCAdom); 0.00794 mM for (4S,6S)-4-(ethylamino)-6-methyl-7,7-dioxo-4,5,6,7-tetrahydro-7lambda~6~-thieno[2,3-b]thiopyran-2-sulfonamide (pH 7.5, 22°C, inhibition of CO2 hydration activity of PfCAdom); 0.00814 mM for 4-amino-N-(4-sulfamoylphenyl)benzene-1-sulfonamide (pH 7.5, 22°C, inhibition of CO2 hydration activity of PfCAdom); 0.00835 mM for 2-methoxy-N-[(1-methylpyrrolidin-2-yl)methyl]-5-sulfamoylbenzamide (pH 7.5, 22°C, inhibition of CO2 hydration activity of PfCAdom); 0.00838 mM for celecoxib (pH 7.5, 22°C, inhibition of CO2 hydration activity of PfCAdom); 0.0084 mM for 4-amino-N-[2-(4-sulfamoylphenyl)ethyl]benzene-1-sulfonamide (pH 7.5, 22°C, inhibition of CO2 hydration activity of PfCA24); 0.0102 mM for 4-amino-3-fluorobenzene-1-sulfonamide (pH 7.5, 22°C, inhibition of CO2 hydration activity of PfCAdom)
Ki: 0.0112 mM for 5-[(benzenesulfonyl)amino]-1,3,4-thiadiazole-2-sulfonamide (pH 7.5, 22°C, inhibition of CO2 hydration activity of PfCAdom); 0.0113 mM for 4-amino-3-chlorobenzene-1-sulfonamide (pH 7.5, 22°C, inhibition of CO2 hydration activity of PfCAdom); 0.0124 mM for 4-amino-N-(4-sulfamoylcyclopenta-1,3-dien-1-yl)benzene-1-sulfonamide (pH 7.5, 22°C, inhibition of CO2 hydration activity of PfCAdom); 0.01245 mM for 4-amino-6-(trifluoromethyl)benzene-1,3-disulfonamide (pH 7.5, 22°C, inhibition of CO2 hydration activity of PfCA11); 0.0128 mM for 2-(hydroxymethyl)-4-nitro-N-[2-(4-sulfamoylphenyl)ethyl]benzene-1-sulfonamide (pH 7.5, 22°C, inhibition of CO2 hydration activity of PfCA21); 0.0146 mM for 4-amino-N-[(4-sulfamoylphenyl)methyl]benzene-1-sulfonamide (pH 7.5, 22°C, inhibition of CO2 hydration activity of PfCA23); 0.0148 mM for [(3aS,5aR,8aR,8bS)-2,2,7,7-tetramethyltetrahydro-2H,3aH,7H-bis[1,3]dioxolo[4,5-b:4',5'-d]pyran-3a-yl]methyl sulfamate (pH 7.5, 22°C, inhibition of CO2 hydration activity of PfCAdom); 0.015 mM for 4-amino-N-(4-sulfamoylphenyl)benzene-1-sulfonamide (pH 7.5, 22°C, inhibition of CO2 hydration activity of PfCA22); 0.0164 mM for 4-(5-methyl-3-phenyl-1,2-oxazol-4-yl)benzene-1-sulfonamide (pH 7.5, 22°C, inhibition of CO2 hydration activity of PfCAdom); 0.0187 mM for 4-amino-N-[(4-sulfamoylphenyl)methyl]benzene-1-sulfonamide (pH 7.5, 22°C, inhibition of CO2 hydration activity of PfCAdom); 0.0189 mM for 4-(1,1-dioxo-1lambda6,2-thiazinan-2-yl)benzene-1-sulfonamide (pH 7.5, 22°C, inhibition of CO2 hydration activity of PfCAdom); 0.0196 mM for 6-chloro-1,1-dioxo-1,2,3,4-tetrahydro-1lambda6,2,4-benzothiadiazine-7-sulfonamide (pH 7.5, 22°C, inhibition of CO2 hydration activity of PfCAdom); 0.0212 mM for 4-amino-N-[2-(4-sulfamoylphenyl)ethyl]benzene-1-sulfonamide (pH 7.5, 22°C, inhibition of CO2 hydration activity of PfCAdom)
kcat: 140000 s-1 for CO2 (pH 7.5, 22°C, truncated form PfCA1, CO2 hydration reaction); 380000 s-1 for CO2 (pH 7.5, 22°C, long enzyme form PfCAdom, CO2 hydration reaction)
kcat/KM: 5400 mM-1 s-1 for CO2 (pH 7.5, 22°C, truncated form PfCA1, CO2 hydration reaction); 72000 mM-1 s-1 for CO2 (pH 7.5, 22°C, long enzyme form PfCAdom, CO2 hydration reaction)
Function: evolution (the enzyme belongs to the eta-CA class. Six genetically distinct CA families are known to date, the alpha-, beta-, gamma-, delta-, zeta- and eta-CAs. The alpha-, beta-, delta- and probably eta-CAs use Zn(II) ions at the active site, the gamma-CAs are probably Fe(II) enzymes, but they are active also with bound Zn(II) or Co(II) ions, whereas the zeta-class are cambialistic enzymes, active both with Cd(II) or Zn(II) bound within the active site); the 69 amino acid residues insertion present in the active site of eta-CA PfCAdom seem to be crucial for the active site architecture